Organism: Mus musculus
Source: miRTarBase
Content: experimentally tested microRNA to target interactions; genes are those of the organism named

Weak evidence from HITS-CLIP聽, PMID 24038734 (2):
- Txlna (taxilin alpha)
- Cask (calcium/calmodulin dependent serine protein kinase)

microRNA: hsa-miR-4524b-5p
